Left side:
- 3-sulfanylpentan-1-ol-L-cysteine [3-sulfanylpentan-1-ol-L-cysteine zwitterion]: CHEBI:156143; formula C8H17NO3S, charge 0; SMILES CCC(CCO)SC[C@H]([NH3+])C(=O)[O-]
Right side:
- 3-sulfanyl-1-pentanol [3-mercaptopentanol]: CHEBI:156144; formula C5H12OS, charge 0; SMILES CCC(S)CCO
- 2-aminoprop-2-enoate [2-ammonioprop-2-enoate]: CHEBI:76565; formula C3H5NO2, charge 0; SMILES C=C([NH3+])C(=O)[O-]
Reaction SMILES (left to right): CCC(CCO)SC[C@H]([NH3+])C(=O)[O-]>>CCC(S)CCO.C=C([NH3+])C(=O)[O-]
Status: approved, chemically balanced.

Literature: PMID:17191898

These participants make up RHEA:64776: 3-sulfanylpentan-1-ol-L-cysteine = 3-sulfanyl-1-pentanol + 2-aminoprop-2-enoate
Cross-references: MetaCyc RXN-19553
Comment: RHEA:64776 part of RHEA:64752
Specific form of: an S-substituted L-cysteine = a thiol + 2-aminoprop-2-enoate (RHEA:43024)
